Pathway figure: Interplay between Viruses and Host DNA Sensors
Paper: The Interplay between Viruses and Host DNA Sensors. Sandra Huérfano, et al. Viruses. 2022 Apr;14(4):666. PMC9027975, F5
Text mining of the figure suggests these Homo sapiens genes: IFI16, IRF3, TBK1

Caption: IFI16 or p204/Ifi-204 interferon signaling pathway. IFI16 or p204/Ifi-204 recognizes dsDNA via HIN domains, which induce HIN domains’ oligomerization, leading to the clustering of PYD domains. Next, the IFI16-DNA complexes travel to STING localized in perinuclear areas and then TBK1 and IRF3 are recruited. STING and IRF3 are phosphorylated by TBK1. Phosphorylated IRF3 translocates to the nucleus and activates the production of IFN β. The possible overlapping of the cGAS pathway with the IFI16-STING pathway is shown (the stabilization of IFI16 by cGAS or the requirement of 2′-3′ cGAMP for IFI16 STING stimulation). Created with BioRender.com.
